Relations of Homo sapiens FAHD2B in Comparative Toxicogenomics Database, through Pathway Commons

FAHD2B is affected by Zinc deficiency [PMID 22171008]; acrylamide [PMID 32763439]; all-trans-retinoic acid [PMID 33167477]; benzo[a]pyrene [PMID 27901495, 32234424]; diazinon [PMID 22964155].